Pathway figure: Amphetamine-induced EAAT3 internalization pathway
Paper: Neuronal excitatory amino acid transporter EAAT3: Emerging functions in health and disease. Suzanne M. Underhill, et al. Neurochem Int. ;123:69-76. PMC7014962, Fig. 2

Caption: Amphetamine enters the post-synaptic, dopamine neuron through the dopamine transporters (DAT). Once inside the cell, amphetamine can stimulate activation of the small GTPase RhoA. Activated RhoA leads to cytoskeletal rearrangements that internalize the neuronal glutamate transporter, EAAT3 (as well as DAT). Glutamate spillover and/or internalization of EAAT3 contribute to stimulation of extrasynaptic NMDA and metabotropic glutamate receptors (mGluR) receptors.
